Relations of Homo sapiens HSPG2 in Comparative Toxicogenomics Database, through Pathway Commons
Gene-to-gene relations here were derived automatically, often by joining two papers through a shared chemical. They need not mean that one gene acts on the other.

HSPG2 has its expression controlled by NOG [PMID 27188386].
HSPG2 has its state changed by AQP7 [PMID 11972053, 32406909]; AQP9 [PMID 11972053, 19341753, 32406909]; AS3MT [PMID 28537708, 32406909]; CTSL [PMID 11852228, 12435733, 15240572, 15591058, 18658137, 23968587 and 1 more]; FLOT1 [PMID 22669515, 25895662]; FLOT2 [PMID 22669515, 25895662]; GSTO1 [PMID 16930657, 32406909]; PNP [PMID 12928150, 19248796, 32406909]; SLCO1B1 [PMID 16479312, 32406909].
HSPG2 is affected by 4,4'-sulfonyldiphenol [PMID 34186270]; Aflatoxin B2 alpha [PMID 30157460]; Bisphenol B [PMID 34186270]; CGP 52608 [PMID 28238834]; Copper [PMID 20971185]; FR900359 [PMID 37730182]; Resveratrol [PMID 23557933]; acrylamide [PMID 32763439]; aflatoxin B1 [PMID 30157460]; all-trans-retinoic acid [PMID 17138961, 33167477]; aristolochic acid A [PMID 33212167]; arsenite(3-) [PMID 32406909]; benzo[a]pyrene [PMID 27901495, 30157460, 32234424]; bisphenol A [PMID 31601247, 34186270, 37567409]; butanal [PMID 26079696]; cadmium atom [PMID 35301059]; caffeine [PMID 35688186]; calcitriol [PMID 16002434]; copper(II) sulfate [PMID 19549813]; dicrotophos [PMID 28302478]; dorsomorphin [PMID 27188386]; fulvestrant [PMID 31601247]; genistein [PMID 26865667]; glycidyl methacrylate [PMID 36641056]; ivermectin [PMID 32959892].
HSPG2 is affected by methotrexate [PMID 24449571]; nickel sulfate [PMID 22714537]; obeticholic acid [PMID 27939613]; paracetamol [PMID 29067470]; perfluorohexanesulfonic acid [PMID 25812627]; perfluorooctane-1-sulfonic acid [PMID 25812627]; potassium chromate [PMID 22714537]; quercetin [PMID 20596804]; silicon dioxide [PMID 25895662]; sodium arsenite [PMID 29301061, 29361514, 34032870]; trichostatin A [PMID 24935251, 26272509, 27188386]; valproic acid [PMID 29501571].
HSPG2 is in a complex with G3BP1; RORA.